Organism: Homo sapiens
Source: CollecTRI2
Regulator class: candidate transcription cofactor
Content: signed links from curated resources and from text mining of abstracts (ExTRI2); counts in brackets are statements of an increase or a decrease

Targets with no sign in the literature, given a positive sign by the database's default rules (1):
- APOB (apolipoprotein B): ExTRI2; PMID 8577721

Regulator: TEP1 (telomerase associated protein 1)
